Quinelorane hydrochloride (USAN)
KEGG drug D05677

## Properties
  Formula: C14H22N4. 2HCl
  Exact mass: 318.1378
  Mol weight: 319.27

## Efficacy
  Antihypertensive, Antiparkinsonian

## Targets
  DRD2

## Pathways of the targets
  cAMP signaling pathway (hsa04024)
  Neuroactive ligand-receptor interaction (hsa04080)
  Dopaminergic synapse (hsa04728)

## Class
  Neuropsychiatric agent
  DG01472  Dopamine agonist
  DG01468  Dopamine D2-receptor agonist

## Classification
  Drug groups > Neuropsychiatric agent > DG01472  Dopamine agonist > DG01468  Dopamine D2-receptor agonist
  Target-based classification of drugs > G Protein-coupled receptors > Rhodopsin family > Dopamine > DRD2

## Cross-references
  CAS: 97548-97-5
  PubChem: 47207338
  LigandBox: D05677
  J-GLOBAL: J549.464H
